COL24A1: pathway-derived functional interactions
Reactome functional interaction network. Organism: Homo sapiens.

COL24A1 is acted on by [activation, catalysis] PCOLCE.
COL24A1 is acted on by [activation] PCOLCE2.
COL24A1 is acted on by [catalysis] ADAMTS14, ADAMTS2, ADAMTS3, BMP1, CRTAP, P3H1, PPIB, TLL1.
COL24A1 is functionally linked, without direction, to [same complex, shared input] SERPINH1.